Target: DAXX+MAP3K5
Organism: Homo sapiens
Identifier: complex of Q99683_Q9UER7

Regulation collected from pathway and interaction resources:
- Signalling regulators without a cited paper, each activates DAXX+MAP3K5: FAS [KEGG-MEDICUS]

Intercellular roles and location: intracellular